MNXR145529: D-mannonate:NAD oxidoreductase

Reaction: D-mannonate (MNXM1045) + NAD(+) (MNXM8) = NADH (MNXM10) + H(+) (MNXM1) + keto-D-fructuronate (MNXM731184)
Mass and charge balanced.
EC numbers: 1.1.1.57 (fructuronate reductase)

The same reaction in each source database:
- MetaCyc MANNONOXIDOREDUCT-RXN: D-mannonate + NAD+ <=> D-fructuronate + NADH + H+
- Rhea 15729: D-mannonate + NAD(+) = keto-D-fructuronate + NADH + H(+)
- ModelSEED rxn20178 (D-mannonate:NAD oxidoreductase; D-mannonate dehydrogenase; D-mannonate:NAD+ 5-oxidoreductase; MANNONOXIDOREDUCT-RXN.c; fructuronate reductase; mannonate oxidoreductase; mannonic dehydrogenase): NAD + D-Mannonate = NADH + H+ + FRUCTURONATE
